A biosynthetic gene cluster
Organism: Arthrinium sp. NF2194 (NCBI taxon 1756131)
Biosynthetic class: PKS, Type II aromatic (ketide length 6; cyclases ntnH, atnH); terpene, Sesquiterpene (precursor FPP; prenyltransferases ntnF, atnF; synthases atnG, ntnH, ntnG, atnH)
Locus: MH183007, MH183008, MH183009, MH183010, MH183011, MH183012, MH183013, MH183014, MH183015, MH183016, MH183017, MH183018, MH183019 . Evidence linking the locus to the compound: Knock-out studies [doi:10.1002/anie.201804317]
Annotation: completeness partial, quality questionable, entry retired (validation failed).

Annotated genes
- atnA (AYO60874.1): FAD-dependent monooxygenase
- atnB (AYO60875.1): Short-chain dehydrogenase/reductase
- atnC (AYO60876.1): Acetyltransferase
- atnD (AYO60877.1): Transcription factor
- atnE (AYO60878.1): Transcription factor
- atnF (AYO60879.1): Polyprenyl transferase
- atgG (AYO60880.1): Non-reducing polyketide synthase
- atnH (AYO60881.1): Highly reducing polyketide synthase
- atnI (AYO60882.1): Terpene cyclase/mutase
- atnJ (AYO60883.1): FAD-dependent monooxygenase
- atnK (AYO60884.1): FAD-dependent monooxygenase
- atnL (AYO60885.1): NAD(P)H-dependent FMN reductase
- atnM (AYO60886.1): Cytochrome P450 monooxygenase

Operon: atnI, atnF, atnG, atnA, atnD, atnK, atnJ, atnE, atnH, atnC, atnB

References: doi:10.1002/anie.201804317

This cluster makes arthripenoid C (MIBiG BGC0002891).

Compounds
- arthripenoid C: C30H44O9; class Cyclic polyketide, Sesquiterpenoid; SMILES CCC(C)C(C(C)C1=CC(=C2C(=O)C3C(CCC4C3(C(CC(O4)C(C)(C)O)O)C)(OC2=C1O)C)O)OC(=O)C; bioactivity: antiinflammatory at 8.8 micromolar; structure evidence: NMR [doi:10.1002/anie.201804317]